Signalling family: TAC signalling
Organism: Homo sapiens
Source: CellChatDB v2

Ligand -> receptor pairs (+ joins subunits):
1. TAC1 -> TACR1 (secreted signaling; KEGG: hsa04080)
2. TAC4 -> TACR1 (secreted signaling; KEGG: hsa04080)
3. TAC1 -> TACR2 (secreted signaling; KEGG: hsa04080)
4. TAC3 -> TACR3 (secreted signaling; KEGG: hsa04080)

Ligand-side genes: TAC1 (Protachykinin-1); TAC3 (Tachykinin-3); TAC4 (Tachykinin-4)
Receptor genes: TACR1 (Substance-P receptor); TACR2 (Substance-K receptor); TACR3 (Neuromedin-K receptor)